E3 ubiquitin ligase: RSAD2 (radical S-adenosyl methionine domain containing 2)
Species: Homo sapiens
Database: UbiBrowser, known E3 ligase substrates
Description: E3 family: Other

Substrates (1):
- IRAK1 (interleukin 1 receptor associated kinase 1): Furthermore, dual-luciferase reporter and Co-IP assays showed gD and viperin interaction leaded to the increase of IRF7-mediated IFN-beta expression through promoting viperin and IRAK1 interaction and facilitating K63-linked IRAK1 polyubiquitination; PMID 31921110
